Reaction: bromobenzene-3,4-oxide hydrolase
KEGG reaction R07071

Equation
Bromobenzene-3,4-oxide + H2O <=> Bromobenzene-3,4-dihydrodiol

Compounds
* H2O (C00001, H2O)
* Bromobenzene-3,4-oxide (C14839, C6H5BrO)
* Bromobenzene-3,4-dihydrodiol (C14844, C6H7BrO2)

Substrate-product pairs
* Bromobenzene-3,4-oxide / Bromobenzene-3,4-dihydrodiol (RC01728)

Pathways
* Metabolism of xenobiotics by cytochrome P450 (map00980)

Enzymes
* and (EC 3.3.2.9)

Orthologs
* microsomal epoxide hydrolase (EPHX1, K01253): human EPHX1
